PRMT6 (protein arginine methyltransferase 6)
Homo sapiens, CollecTRI2

Regulator class: candidate transcription cofactor
Content: signed links from curated resources and from text mining of abstracts (ExTRI2); counts in brackets are statements of an increase or a decrease

Activated targets (20):
- FOXO3 (forkhead box O3): ExTRI2; PMID 30653406
- MMP9 (matrix metallopeptidase 9): ExTRI2; PMID 27323813
- AR (androgen receptor): ExTRI2; PMID 36746939
- CDC20 (cell division cycle 20): ExTRI2 (3 up, 0 down); PMID 36792756
- ENO1 (enolase 1): ExTRI2; PMID 36815049
- FOXG1 (forkhead box G1): ExTRI2; PMID 35190853
- CRTC2 (CREB regulated transcription coactivator 2): ExTRI2; PMID 24570487
- TAT (tyrosine aminotransferase): ExTRI2 (2 up, 0 down); PMID 15596808, 23800116
- CCND1 (cyclin D1): ExTRI2 (2 up, 0 down); PMID 34001852
- CASP3 (caspase 3): ExTRI2; PMID 31903111
- ESR1 (estrogen receptor 1): ExTRI2 (6 up, 0 down); PMID 24742914, 24447537, 33245113
- POLB (DNA polymerase beta): ExTRI2; PMID 16600869, 23387201
- PGD (phosphogluconate dehydrogenase): ExTRI2; PMID 36815049
- GREB1 (growth regulating estrogen receptor binding 1): ExTRI2; PMID 20047962
- MTOR (mechanistic target of rapamycin kinase): ExTRI2; PMID 31884111
- PDK1 (pyruvate dehydrogenase kinase 1): ExTRI2; PMID 33260152
- IL6 (interleukin 6): ExTRI2 (2 up, 0 down); PMID 24939901
- HOXA2 (homeobox A2): ExTRI2; PMID 18079182
- RAN (RAN, member RAS oncogene family): ExTRI2; PMID 33539787
- PGR (progesterone receptor): ExTRI2; PMID 20047962

Repressed targets (31):
- SMYD3 (SET and MYND domain containing 3): ExTRI2; PMID 27323813
- FABP4 (fatty acid binding protein 4): ExTRI2; PMID 30942395
- CDKN2A (cyclin dependent kinase inhibitor 2A): ExTRI2; PMID 7715249
- ARX (aristaless related homeobox): ExTRI2; PMID 21497756
- G6PD (glucose-6-phosphate dehydrogenase): ExTRI2; PMID 32535103
- CDKN1A (cyclin dependent kinase inhibitor 1A): ExTRI2 (0 up, 7 down); PMID 22987071, 22916108, 22904088, 22904064, 29507670, 27323813, 31154022, 29115463
- IRF3 (interferon regulatory factor 3): ExTRI2; PMID 29973649
- CDKN1B (cyclin dependent kinase inhibitor 1B): ExTRI2; PMID 31154022
- ECM1 (extracellular matrix protein 1): ExTRI2; PMID 33260152
- VEGFA (vascular endothelial growth factor A): ExTRI2; PMID 20047962
- TP53 (tumor protein p53): ExTRI2 (1 up, 1 down); PMID 22904064
- GYPA (glycophorin A (MNS blood group)): ExTRI2; PMID 29025910
- IL6ST (interleukin 6 cytokine family signal transducer): ExTRI2; PMID 24874575
- KMT2A (lysine methyltransferase 2A): ExTRI2; PMID 27323813
- CXCL12 (C-X-C motif chemokine ligand 12): ExTRI2 (0 up, 2 down); PMID 35543755
- THBS1 (thrombospondin 1): ExTRI2 (3 up, 3 down); PMID 19509293, 23380452
- SCD (stearoyl-CoA desaturase): ExTRI2; PMID 30508037
- IGFBP5 (insulin like growth factor binding protein 5): ExTRI2; PMID 30508037
- MFSD2A (MFSD2 lysolipid transporter A, lysophospholipid): ExTRI2 (0 up, 2 down); PMID 36574771
- PML (PML nuclear body scaffold): ExTRI2; PMID 22904064
- PPARG (peroxisome proliferator activated receptor gamma): ExTRI2 (0 up, 3 down); PMID 30942395
- GPS2 (G protein pathway suppressor 2): ExTRI2; PMID 26070566
- CD44 (CD44 molecule (IN blood group)): ExTRI2; PMID 27323813
- CDKN2B (cyclin dependent kinase inhibitor 2B): ExTRI2 (0 up, 2 down); PMID 36400182
- IFNB1 (interferon beta 1): ExTRI2; PMID 29973649
- SYK (spleen associated tyrosine kinase): ExTRI2; PMID 20047962
- PCDH7 (protocadherin 7): ExTRI2 (0 up, 2 down); PMID 30508037
- CCNG1 (cyclin G1): ExTRI2 (0 up, 2 down); PMID 36400182
- DCTN6 (dynactin subunit 6): ExTRI2 (0 up, 2 down); PMID 22916108, 27323813
- PER3 (period circadian regulator 3): ExTRI2; PMID 36941223
- KL (klotho): ExTRI2 (0 up, 2 down); PMID 29131380

Targets with no sign in the literature, given a positive sign by the database's default rules (11):
- CDK2 (cyclin dependent kinase 2): ExTRI2; PMID 29115463
- HMGA1 (high mobility group AT-hook 1): ExTRI2; PMID 16293633, 16157300
- IL1B (interleukin 1 beta): ExTRI2; PMID 32047419
- MIF (macrophage migration inhibitory factor): ExTRI2; PMID 31619507
- NANOG (Nanog homeobox): ExTRI2; PMID 22455726
- POU5F1 (POU class 5 homeobox 1): ExTRI2; PMID 22455726
- PRKAA1 (protein kinase AMP-activated catalytic subunit alpha 1): ExTRI2; PMID 37178510
- PTEN (phosphatase and tensin homolog): ExTRI2; PMID 30886105
- PTK2 (protein tyrosine kinase 2): ExTRI2; PMID 29115463
- SIRT7 (sirtuin 7): ExTRI2; PMID 30420520
- TNF (tumor necrosis factor): ExTRI2; PMID 32047419
